Text mining of the figure suggests these Homo sapiens genes: HMGB1, CD14, TIRAP, TLR4

Caption: TLRs signal as dimers and heterodimers that recruit adaptor proteins such as CD14 and MD2. Depending on the adaptors recruited by the activated TLR, different pathways can be triggered, all of which culminate in activation of the pro-inflammatory transcription factor NF-κB. One pathway involves MyD88 and TIRAP and results in activation of NF-κB via IκB kinase. Another pathway uses NADPH oxidase that can activate NF-κB through ROS. TRIF and TRAM signaling proteins also initiate signal cascades, culminating in the activation of NF-κB and other pro-inflammatory transcription factors. RAGE is another transmembrane receptor operating in innate immune cells that is known to respond to HMGB1, and this pathway also induces pro-inflammatory gene transcription via NF-κB activation. The release of cytokines such as TNF-α, HMGB1, IL-1β, chemokines, proteases, and ROS activate adjacent cells. These cytokines affect the brain and are thought to contribute to the etiology, progression, and persistence of alcohol addiction. “Off-the-shelf” FDA-approved drugs (shown here in boxes along with their site of action) are anti-inflammatory and interfere with the TLR4 signaling cascade. These examples are discussed in the text and represented here because they have been shown to decrease alcohol consumption and modify other alcohol behaviors. Bold red font indicates a gene that has been manipulated and shown to affect ethanol-related behavior.NF-κB: Nuclear factor κ light-chain-enhancer of activated B cellsMyD88: Myeloid differentiation primary response gene 88TIRAP: Toll-interleukin 1 receptor (TIR) domain containing adaptor proteinROS: Reactive oxygen speciesTRIF: TIR-domain-containing adaptor-inducing IFNβTRAM: Trif-related adaptor moleculeRAGE: Receptor for advanced glycation endproductsTNF-α: Tumor necrosis factor-αIL-1β: Interleukin-1 beta
Paper: Neuroimmune Signaling: A Key Component of Alcohol Abuse. Jody Mayfield, et al. Curr Opin Neurobiol. ;23(4):513-520. PMC3694992, F1
Pathway figure: Neuroimmune Signaling: A Key Component of Alcohol Abuse
